Oleoylethanolamide (cpd31351) in ModelSEED biochemistry

formula C20H39NO2, charge 0, mass 325.2981; SMILES CCCCCCCC/C=C\CCCCCCCC(=O)NCCO; InChIKey BOWVQLFMWHZBEF-KTKRTIGZSA-N

Synonyms: (9Z)-N-(2-hydroxyethyl)octadec-9-enamide; N-oleoyl ethanolamine; N-(2-Hydroxyethyl)-9-octadecenamide; N-(2-Hydroxyethyl)oleamide; N-(2-hydroxyethyl)-9-octadecenamide; N-(9Z-octadecenoyl) ethanolamine; N-(9Z-octadecenoyl)-ethanolamine; N-(cis-9-octadecenoyl) ethanolamine

KEGG C20792; MetaCyc CPD-20398; ChEBI 71466

Formed in:
- H2O + N-(9Z-octadecenoyl)-sn-glycero-3-phosphoethanolamine <=> H+ + Glycerol-3-phosphate + Oleoylethanolamide (rxn52083)
- H2O + N,1,2-tri-(9Z-octadecenoyl)-sn-glycero-3-phosphoethanolamine <=> H+ + 1,2-(9Z-octadecenoyl)-sn-glycero-3-phosphate + Oleoylethanolamide (rxn52105)
- H2O + 1-O-(1Z-octadecenyl)-sn-glycero-3-phospho-(N-9Z-octadecenoyl)-ethanolamine <=> H+ + Oleoylethanolamide + 1-O-(1Z-octadecenyl)-sn-glycero-3-phosphate (rxn53442)
- H2O + N,1-di-(9Z-octadecenoyl)-sn-glycero-3-phosphoethanolamine <=> H+ + 1-Acyl-sn-glycerol 3-phosphate + Oleoylethanolamide (rxn54100)
- H2O + N-(9Z-octadecenoyl)-ethanolamine phosphate => Phosphate + Oleoylethanolamide (rxn55206)
- H2O + an N-oleoyl-phosphatidylethanolamine <=> H+ + L-PHOSPHATIDATE + Oleoylethanolamide (rxn57461)
Consumed in:
- 1,2-(9Z-octadecenoyl)-sn-glycero-3-phosphocholine + Oleoylethanolamide <=> 2-[(9Z)-octadecenoylamino]ethyl (9Z)-octadecenoate + (9Z-octadecenoyl)-sn-glycero-3-phosphocholine (rxn50867)
- H2O + Oleoylethanolamide <=> Aminoethanol + Oleate (rxn52013)